# aldose 1-dehydrogenase (NAD+)
EC 1.1.1.121
Class: Oxidoreductases > Acting on the CH-OH group of donors > With NAD+ or NADP+ as acceptor
Systematic name: D-aldose:NAD+ 1-oxidoreductase
Also called: aldose dehydrogenase; D-aldohexose dehydrogenase; aldose 1-dehydrogenase

Reaction:
D-aldose + NAD+ = D-aldonolactone + NADH + H+

Reactions in KEGG:
D-Glucose + NAD+ <=> D-Glucono-1,5-lactone + NADH + H+ (R00300)
D-Xylose + NAD+ <=> D-Xylonolactone + NADH + H+ (R01429)
D-Aldose + NAD+ <=> D-Aldonolactone + NADH + H+ (R02847)
D-Galactose + NAD+ <=> D-Galactono-1,5-lactone + NADH + H+ (R08544)

Substrates:
D-aldose; NAD+

Products:
D-aldonolactone; NADH; H+

Comment:
Acts on D-glucose, 2-deoxy- and 6-deoxy-D-glucose, D-galactose, 6-deoxy-D-galactose, 2-deoxy-L-arabinose and D-xylose.

History:
EC 1.1.1.121 created 1972

References:
Cline AL and Hu AS. The isolation of three sugar dehydrogenases from a psuedomonad. J Biol Chem 240:4488-92 (1965) PMID:5845847
Cline AL and Hu AS. Enzymatic characterization and comparison of three sugar dehydrogenases from a pseudomonad. J Biol Chem 240:4493-7 (1965) PMID:5845848
Cline AL and Hu AS. Some physical properties of three sugar dehydrogenases from a pseudomonad. J Biol Chem 240:4498-502 (1965) PMID:5845849
